Drug: Fenquizone (USAN/INN)
KEGG drug D04161

## Properties
- Formula: C14H12ClN3O3S
- Exact mass: 337.0288
- Mol weight: 337.7814

## Efficacy
- Diuretic

## Interactions
- Drug interaction

## Class
- Cardiovascular agent
- DG01690  Sulfonamide diuretic

## Classification
- Anatomical Therapeutic Chemical (ATC) classification > C CARDIOVASCULAR SYSTEM > C03 DIURETICS > C03B LOW-CEILING DIURETICS, EXCL. THIAZIDES > C03BA Sulfonamides, plain > C03BA13 Fenquizone

## Comment
- Sulfonamide derivative
- ATC code: C03BA13
- Chemical structure group: DG00270

## Cross-references
- CAS: 20287-37-0
- PubChem: 47206107
- ChEMBL: CHEMBL2106186
- LigandBox: D04161
- NIKKAJI: J10.959B
